Organism: Symbiobacterium thermophilum (strain DSM 24528 / JCM 14929 / IAM 14863 / T)

Sub-pathway: CoA from (R)-pantothenate
Step 1 of 5: Type III pantothenate kinase 1, gene coaX1 (STH3183), UniProt Q67JI5, EC 2.7.1.33
  (R)-pantothenate + ATP = (R)-4'-phosphopantothenate + ADP + H(+) [RHEA:16373]
  Cofactors: NH4(+), K(+)
  Location: Cytoplasm
  Function: Catalyzes the phosphorylation of pantothenate (Pan), the first step in CoA biosynthesis.
  Evidence for the pathway: by sequence model
Step 1 of 5: Type III pantothenate kinase 2, gene coaX2 (STH3184), UniProt Q67JI4, EC 2.7.1.33
  (R)-pantothenate + ATP = (R)-4'-phosphopantothenate + ADP + H(+) [RHEA:16373]
  Cofactors: NH4(+), K(+)
  Location: Cytoplasm
  Function: Catalyzes the phosphorylation of pantothenate (Pan), the first step in CoA biosynthesis.
  Evidence for the pathway: by sequence model
Step 4 of 5: Phosphopantetheine adenylyltransferase, gene coaD (STH1439), UniProt Q67PG9, EC 2.7.7.3
  (R)-4'-phosphopantetheine + ATP + H(+) = 3'-dephospho-CoA + diphosphate [RHEA:19801]
  Cofactors: Mg(2+)
  Location: Cytoplasm
  Evidence for the pathway: by sequence model
Step 5 of 5: Dephospho-CoA kinase, gene coaE (STH851), UniProt Q67R57, EC 2.7.1.24
  3'-dephospho-CoA + ATP = ADP + CoA + H(+) [RHEA:18245]
  Location: Cytoplasm
  Evidence for the pathway: by sequence model

Pathway: coenzyme A biosynthesis (cofactor biosynthesis) in Symbiobacterium thermophilum (strain DSM 24528 / JCM 14929 / IAM 14863 / T).
